MNXR195025: reaction in the MetaNetX namespace

Reaction: 3 malonyl-CoA = 4-Hydroxy-6-acetyl-2-pyranone + 2 CO2 + 3 CoA
Not balanced or not checked.
Compounds:
- malonyl-CoA (MNXM1106093; chebi:57384), C24H33N7O19P3S, charge -5, SMILES CC(C)(COP(=O)([O-])OP(=O)([O-])OC[C@H]1O[C@@H](N2C=NC3=C2N=CN=C3N)[C@H](O)[C@@H]1OP(=O)([O-])[O-])[C@@H](O)C(=O)NCCC(=O)NCCSC(=O)CC(=O)[O-]
- 4-Hydroxy-6-acetyl-2-pyranone (MNXM1137349; sabiorkM:31747)
- CO2 (MNXM13; chebi:16526), CO2, charge 0, SMILES O=C=O
- CoA (MNXM727276; chebi:57287), C21H32N7O16P3S, charge -4, SMILES CC(C)(COP(=O)([O-])OP(=O)([O-])OC[C@H]1O[C@@H](N2C=NC3=C2N=CN=C3N)[C@H](O)[C@@H]1OP(=O)([O-])[O-])[C@@H](O)C(=O)NCCC(=O)NCCS
EC numbers: 2.3.1

The same reaction in each source database:
- SABIO-RK 15606: 3 Malonyl-CoA = 3 Coenzyme A + 2 CO2 + 4-Hydroxy-6-acetyl-2-pyranone
